MITOCHONDRIAL DISEASES PART I: MOUSE MODELS OF OXPHOS DEFICIENCIES CAUSED BY DEFECTS ON RESPIRATORY COMPLEX SUBUNITS OR ASSEMBLY FACTORS
MITOCHONDRIAL DISEASES PART I: MOUSE MODELS OF OXPHOS DEFICIENCIES CAUSED BY DEFECTS ON RESPIRATORY COMPLEX SUBUNITS OR ASSEMBLY FACTORS. Alessandra Torraco, et al. Mitochondrion. ;0:76-91. PMC4364530, F1

Mouse models with defects in OXPHOS complexes subunits, electron carriers and assembly factors are summarized in the figure. In light green are represented the mouse models related to subunits of the electron transport chain (ND6, NDUFA5, NDUFS4, NDUFS6, SDHD, UQCRFS1, COX1, COX4, COX6a and COX7a), the electron carriers ubiquinone (UQ) or CoQ and cytochrome c (Cytc). In light blue are the mouse models of enzymes of the CoQ biosynthetic pathway (PDSS2 and CoQ9). In light pink are represented those mouse models of assembly factors for CIII and CIV (BCS1L, SURF1,SCO2, COX10, COX15, and COX17) and in red the mouse models of IF1, the natural inhibitor of CV.OMM: outer mitochondrial membrane, IMS: inter membrane space; IMM: inner mitochondrial membrane

Text mining of the figure suggests these Homo sapiens genes: MT-ND6, NDUFA5, PDSS2, SURF1, COX10, BCS1L, COQ9, NDUFS4, SCO2, COX15, NDUFS6, COX17, SDHD, UQCRFS1, MT-CO1
